Shelterin complex
Type: complex
Organism: Homo sapiens
Identifier: SIGNOR-C306
Members: TERF1, TERF2, TINF2, TERF2IP, POT1/ACD

Curated causal relations that act on it:
- TTM complex (complex: MAJIN, TERB1, TERB2) up-regulates the activity of Shelterin complex (complex) by relocalization.
  Evidence (PMID 33015044; Homo sapiens, HEK-293 cell): The shelterin complex has six proteins, containing TRF1, TRF2, POT1, RAP1, TIN2, and TPP1. The shelterin complex is localized to the chromosome end and protects telomeric DNA (Palm and de Lange, 2008). The TTM complex acts as a "linker" and bridges the LINC and shelterin complexes together. The connection between TTM and shelterin complexes is well-known, which is mediated by TERB1 and TRF1
- POT1/ACD (complex: ACD, POT1) is a component of Shelterin complex (complex).
  Evidence (PMID 15383534; Homo sapiens): Telosome, a mammalian telomere-associated complex formed by multiple telomeric proteins Gel filtration reveals a complex consisting of POT1 , RAP1, TRF1, ACD, TERF2 and TINF2 proteins.
- TERF1 (Telomeric repeat-binding factor 1) is a component of Shelterin complex (complex).
  Evidence (PMID 15383534; Homo sapiens): Telosome, a mammalian telomere-associated complex formed by multiple telomeric proteins Gel filtration reveals a complex consisting of POT1 , RAP1, TRF1, ACD, TERF2 and TINF2 proteins.
- TERF2 (Telomeric repeat-binding factor 2) is a component of Shelterin complex (complex).
  Evidence (PMID 15383534; Homo sapiens, HeLa cell): Telosome, a mammalian telomere-associated complex formed by multiple telomeric proteins Gel filtration reveals a complex consisting of POT1 , RAP1, TRF1, ACD, TERF2 and TINF2 proteins.
- TERF2IP (Telomeric repeat-binding factor 2-interacting protein 1) is a component of Shelterin complex (complex).
  Evidence (PMID 15383534; Homo sapiens, HeLa cell): Telosome, a mammalian telomere-associated complex formed by multiple telomeric proteins Gel filtration reveals a complex consisting of POT1 , RAP1, TRF1, ACD, TERF2 and TINF2 proteins.
- TINF2 (TERF1-interacting nuclear factor 2) is a component of Shelterin complex (complex).
  Evidence (PMID 15383534; Homo sapiens, HeLa cell): Telosome, a mammalian telomere-associated complex formed by multiple telomeric proteins Gel filtration reveals a complex consisting of POT1 , RAP1, TRF1, ACD, TERF2 and TINF2 proteins.